Reaction: UDP-N-acetyl-D-mannosamine + N-Acetyl-D-glucosaminyldiphospho-(6E,10E,14E)-2,6,10,14-tetramethyl-2,6,10,14-heptadecatetraene <-> UDP + N-Acetyl-beta-D-mannosaminyl-1,4-N-acetyl-D-glucosaminyldiphospho-(6E,10E,14E)-2,6,10,14-tetramethyl-2,6,10,14-heptadecatetraene (SABIO-RK)

Bacillus subtilis: N-acetylglucosaminyldiphosphoundecaprenol N-acetyl-beta-D-mannosaminyltransferase (EC 2.4.1.187), tagA (P27620). Source: Acceptor substrate selectivity and kinetic mechanism of Bacillus subtilis TagA (PMID 16953575).
  UDP-N-acetyl-D-mannosamine + N-Acetyl-D-glucosaminyldiphospho-(6E,10E,14E)-2,6,10,14-tetramethyl-2,6,10,14-heptadecatetraene => UDP + N-Acetyl-beta-D-mannosaminyl-1,4-N-acetyl-D-glucosaminyldiphospho-(6E,10E,14E)-2,6,10,14-tetramethyl-2,6,10,14-heptadecatetraene; recombinant; pH 7.8, 22 °C; concentration(UDP-N-acetyl-D-mannosamine) 0.0006 M, Km(N-Acetyl-D-glucosaminyldiphospho-(6E,10E,14E)-2,6,10,14-tetramethyl-2,6,10,14-heptadecatetraene) 3e-05 M, concentration(unknown compound) 2.6e-08 M, kcat 10.25 s^-1, Vmax 2.667e-07 M s^-1, kcat/Km(N-Acetyl-D-glucosaminyldiphospho-(6E,10E,14E)-2,6,10,14-tetramethyl-2,6,10,14-heptadecatetraene) 3.417e+05 M^-1 s^-1, concentration(N-Acetyl-D-glucosaminyldiphospho-(6E,10E,14E)-2,6,10,14-tetramethyl-2,6,10,14-heptadecatetraene) 0 to 0.0002 M